MNXR194606: reaction in the MetaNetX namespace

Reaction: UDP + 16alpha-hydroxygypsogenate 28-beta-D-glucoside = UDP-alpha-D-glucose + 16alpha-hydroxygypsogenate
Mass and charge balanced.
Compounds:
- UDP (MNXM1102128; chebi:58223), C9H11N2O12P2, charge -3, SMILES O=C1C=CN([C@@H]2O[C@H](COP(=O)([O-])OP(=O)([O-])[O-])[C@@H](O)[C@H]2O)C(=O)N1
- 16alpha-hydroxygypsogenate 28-beta-D-glucoside (MNXM1128594; chebi:167135), C36H55O11, charge -1, SMILES CC1(C)CC[C@]2(C(=O)O[C@H]3O[C@H](CO)[C@@H](O)[C@H](O)[C@H]3O)[C@H](O)C[C@]3(C)C(=CC[C@@H]4[C@@]5(C)CC[C@H](O)[C@@](C)(C(=O)[O-])[C@@H]5CC[C@]43C)[C@@H]2C1
- UDP-alpha-D-glucose (MNXM1364019; chebi:58885), C15H22N2O17P2, charge -2, SMILES O=C1C=CN([C@@H]2O[C@H](COP(=O)([O-])OP(=O)([O-])O[C@H]3O[C@H](CO)[C@@H](O)[C@H](O)[C@H]3O)[C@@H](O)[C@H]2O)C(=O)N1
- 16alpha-hydroxygypsogenate (MNXM726012; chebi:167134), C30H44O6, charge -2, SMILES CC1(C)CC[C@]2(C(=O)[O-])[C@H](O)C[C@]3(C)C(=CC[C@@H]4[C@@]5(C)CC[C@H](O)[C@@](C)(C(=O)[O-])[C@@H]5CC[C@]43C)[C@@H]2C1

The same reaction in each source database:
- Rhea 66484: 16alpha-hydroxygypsogenate + UDP-alpha-D-glucose = 16alpha-hydroxygypsogenate 28-beta-D-glucoside + UDP
